LLGL2: innate immunity interactions
Curated in InnateDB. Organism: Homo sapiens.

- Complex of 3 interactors (phosphorylation reaction; Prkci as enzyme, LLGL2 as enzyme target). protein kinase assay, epithelial cell, embryonic kidney cell line, PMID 12725730
- Complex of 3 interactors (physical association). anti bait coimmunoprecipitation, epithelial cell, colorectal adenocarcinoma cell line, PMID 12725730; anti tag coimmunoprecipitation, epithelial cell, embryonic kidney cell line, PMID 12725730
- Complex of 5 interactors (physical association). anti bait coimmunoprecipitation, epithelial cell, colorectal adenocarcinoma cell line, PMID 12725730
- LLGL2 interacts with Prkci (physical association). anti tag coimmunoprecipitation, epithelial cell, embryonic kidney cell line, PMID 12725730
- PARD3B interacts with LLGL2 (physical association). anti tag coimmunoprecipitation, epithelial cell, embryonic kidney cell line, PMID 12725730
- PARD6B interacts with LLGL2 (physical association). affinity chromatography technology, PMID 14676191; affinity chromatography technology, PMID 20360068; far western blotting, epithelial cell, embryonic kidney cell line, PMID 12725730
- Phosphorylation of LLGL2 by Prkci (phosphorylation reaction; Prkci as enzyme, LLGL2 as enzyme target). protein kinase assay, PMID 12725730